Cocaine
Cricetinae, Comparative Toxicogenomics Database, MeSH D003042

Cocaine results in increased expression of protein:
- FOS (PMID 15817190)
